Organism: Homo sapiens
Location: Cell membrane; Multi-pass membrane protein
General function: Involved in G-protein coupled receptor protein signaling pathway
Specific function: Non-specific receptor for endothelin 1, 2, and 3. Mediates its action by association with G proteins that activate a phosphatidylinositol-calcium second messenger system
Domains: 7tm_1 (PF00001)

## Associated metabolites
Calcium; Bosentan (PMID 11752352, 7921608, 16335785, 9806221, 7858879, 15629255); Sitaxentan (PMID 17472992, 11752352, 7921608, 16335785, 9806221, 7858879, 15629255)

## Gene Ontology
Component: cell part; membrane part; intrinsic to membrane; integral to membrane
Function: molecular transducer activity; signal transducer activity; receptor activity; peptide receptor activity; peptide receptor activity, g-protein coupled; endothelin receptor activity
Process: signaling; signaling pathway; cell surface receptor linked signaling pathway; g-protein coupled receptor protein signaling pathway

## References
PMID 14702039, PMID 15489334, PMID 15057823, PMID 9359036, PMID 9760196, PMID 9284755, PMID 8630503, PMID 12189494, PMID 1291713, PMID 8440682, PMID 1710450, PMID 1648908, PMID 1713452, PMID 1282938, PMID 8429023, PMID 7536888, PMID 8810293, PMID 10072757, PMID 12628594, PMID 9261180, PMID 8001158, PMID 8634719, PMID 8852659, PMID 8852660, PMID 11471546, PMID 11891690

Protein: Endothelin B receptor (gene EDNRB, UniProt P24530, HMDBP02537, locus 13q22); also called ET-B, ET-BR, Endothelin receptor non-selective type